Pathway figure: Growth, Stoichiometry, and Palatability of Suaeda salsa From Different Habitats Are Demonstrated by Differentially Expressed Proteins and Their Enriched Pathways
Paper: Growth, Stoichiometry, and Palatability of Suaeda salsa From Different Habitats Are Demonstrated by Differentially Expressed Proteins and Their Enriched Pathways. Ye Song, et al. Front Plant Sci. 2021;12:733882. PMC8440984, F10
Candidate Homo sapiens genes, from OCR of the figure and alias matching: BFSP2, MSMB, MST1, TMPRSS13, LMLN, WDFY2, FAAH, ADA2, ITGA5, ITGB1, PC, KLK3, PLAG1, PROS1, NPEPPS, PSAT1, DNAH8, FLNB, NR5A2, C6, WDTC1, SLCO1A2, ATP5F1A, ATP5F1B, ATP5F1C, ATP5F1D, ATP5F1E, ATP5MK, ATP5ME, ATP5MF, ATP5MG, ATP5MJ, ATP5PB, ATP5PD, ATP5PF, ATP5PO, ATP5IF1, ATP5MC1, ATP5MC2, ATP5MC3, ATP8A2, MTCO2P12

Caption: Photosynthetic protein synthesis pathway and differential protein expression. The red box represents the upregulated protein.
